Organism: Homo sapiens

Steps:

(1) Activation of THIK
THIK subfamily has 2 members, THIK1 and THIK 2. THIK 1 forms functional homodimers whereas THIK2 function has not been demonstrated. THIK1 channels are inhibited by halothane. THICK1 channels form K+ leak channels and are not regulated by acidity or alkalanity changes.
Inputs: K+ [cytosol]
Outputs: K+ [extracellular region]
Catalyst: THIK1 homodimers [plasma membrane], potassium channel activity
Where:
  THIK1 homodimers = complex of 2 KCNK13
PMID: 18209473

Genes (1): KCNK13

Name of the pathway: Tandem pore domain halothane-inhibited K+ channel (THIK)
Reactome R-HSA-1299287; GO: potassium ion transmembrane transport (GO:0071805)

Parent pathway: Tandem pore domain potassium channels

THIK channels are K+ leak channels that are not regulated by pH or temperature changes.
PMID: 16683720